3,4-dihydroxy-2-butanone 4-phosphate synthase (ribB, UniProt P0A7J0)

Organism: Escherichia coli K-12
Cofactors: Magnesium
EC: 4.1.99.12
Copies in the complex: 2

Function:
Involved in 3,4-dihydroxy-2-butanone-4-phosphate synthase activity. Catalyzes the conversion of D-ribulose 5-phosphate to formate and 3,4-dihydroxy-2-butanone 4-phosphate.

Reactions catalysed:
D-Ribulose 5-phosphate => Formic acid + Hydrogen Ion + 1-Deoxy-L-glycero-tetrulose 4-phosphate